Organism: Homo sapiens

Regulation collected from pathway and interaction resources:
- AR (Androgen receptor) regulates transcription of [this gene product] [HTRIdb; PMID 20610535]
- Binding partners, no direction known: FLNC [HINT, HPRD, Lit-BM-17, MPPI, SPIKE; PMID 10629222, 14506720]; SGCA [HPRD, MPPI; PMID 9864373]; SGCB [HPRD, MPPI; PMID 9864373]; SGCG [HPRD, MPPI; PMID 9864373]

Intercellular roles and location: adhesion, cell surface, extracellular, intracellular, matrix adhesion, plasma membrane, plasma membrane transmembrane, transmembrane, transmembrane predicted

Target: SGCD
Identifier: Q92629
Protein name: Delta-sarcoglycan